SRSF6: innate immunity interactions
Curated in InnateDB. Organism: Homo sapiens.

- EED interacts with SRSF6 (physical association). anti bait coimmunoprecipitation, epithelial cell, prostate gland, PMID 24457600; affinity chromatography technology, PMID 24457600
- Phosphorylation of SRSF6 by SRPK1 (phosphorylation reaction; SRPK1 as enzyme, SRSF6 as enzyme target). protein kinase assay, PMID 23602568
- SUZ12 interacts with SRSF6 (physical association). anti bait coimmunoprecipitation, epithelial cell, prostate gland, PMID 24457600; affinity chromatography technology, PMID 24457600